ALPK3 (Homo sapiens): relations recorded in PhosphoSitePlus

ALPK3 controls phosphorylation of TIFA [PMID 26389808, 27965388, 28069801, 28514661, 28877472, 29581234 and 3 more].